EC 7.6.2.2: ABC-type xenobiotic transporter

Other names: ATP phosphohydrolase (steroid-exporting); MDR protein; multidrug-resistance protein; PDR protein; P-glycoprotein; pleiotropic-drug-resistance protein; steroid-transporting ATPase; xenobiotic-transporting ATPase
Class: Translocases (EC 7.-.-.-) > Catalysing the translocation of other compounds (EC 7.6.-.-) > Linked to the hydrolysis of a nucleoside triphosphate (EC 7.6.2.-)
Reaction catalysed:
- ATP + H2O + xenobioticSide 1 = ADP + phosphate + xenobioticSide 2
Rhea reactions: daunorubicin(in) + ATP + H2O = daunorubicin(out) + ADP + phosphate + H(+) (RHEA:33147)
Comments:
- An ATP-binding cassette (ABC) type transporter, characterized by the presence of two similar ATP-binding domains/proteins and two integral membrane domains/proteins.
- Does not undergo phosphorylation during the transport process.
- The enzymes from Gram-positive bacteria and eukaryotic cells export a number of drugs with unusual specificity, covering various groups of unrelated substances while ignoring some that are closely related structurally.
- Several distinct enzymes may be present in a single eukaryotic cell.
- Many of them also transport glutathione--drug conjugates (see EC 7.6.2.3) while others also show some 'flippase' activity (cf. EC 7.6.2.1).
- Formerly EC 3.6.3.44.
Cofactors recorded on its proteins: Mg(2+) (4)

Swiss-Prot proteins (89 in 32 organisms):
- Arabidopsis thaliana (Mouse-ear cress): ABCC10 (Q9LYS2), ABCC11 (Q9C8H1), ABCC12 (Q9C8H0), ABCC13 (Q9SKX0), ABCC14 (Q9LZJ5), ABCC15 (Q7FB56), ABCC1 (Q9C8G9), ABCC2 (Q42093), ABCC3 (Q9LK64), ABCC4 (Q7DM58), ABCC5 (Q7GB25), ABCC6 (Q8VZZ4), ABCC7 (Q9LK62), ABCC8 (Q8LGU1), ABCC9 (Q9M1C7)
- Bos taurus (Bovine): ABCG2 (Q4GZT4), ABCC1 (Q8HXQ5), ABCC4 (A0AAA9T569)
- Buchnera aphidicola subsp. Acyrthosiphon pisum (strain APS) (Acyrthosiphon pisum symbiotic bacterium): mdlA (P57551), mdlB (P57552)
- Buchnera aphidicola subsp. Baizongia pistaciae (strain Bp): mdlA (Q89A97), mdlB (Q89A96)
- Buchnera aphidicola subsp. Schizaphis graminum (strain Sg): mdlA (Q8K985), mdlB (Q8K984)
- Caenorhabditis elegans: pgp-1 (P34712), pgp-3 (P34713)
- Canis lupus familiaris (Dog) (Canis familiaris): ABCC1 (Q6UR05)
- Cricetulus griseus (Chinese hamster) (Cricetulus barabensis griseus): ABCB1 (P21448), PGY2 (P21449)
- Drosophila melanogaster (Fruit fly): Mdr49 (Q00449), Mdr65 (Q00748)
- Entamoeba histolytica (strain ATCC 30459 / HM-1:IMSS / ABRM): MDR1 (P16875), MDR3 (P16876), MDR4 (P16877)
- Escherichia coli (strain K12): mdlA (P77265), mdlB (P0AAG5)
- Escherichia coli O157:H7: mdlB (P0AAG7)
- Escherichia coli O6:H1 (strain CFT073 / ATCC 700928 / UPEC): mdlB (P0AAG6)
- Gallus gallus (Chicken): ABCC1 (Q5F364)
- Homo sapiens (Human): ABCA3 (Q99758), ABCB5 (Q2M3G0), ABCG2 (Q9UNQ0), ABCB1 (P08183), ABCC1 (P33527), ABCC2 (Q92887), ABCC3 (O15438), ABCC4 (O15439), ABCC5 (O15440), ABCC10 (Q5T3U5), ABCC11 (Q96J66), RALBP1 (Q15311)
- Lactococcus lactis subsp. cremoris (strain MG1363): lmrA (P97046)
- Lactococcus lactis subsp. lactis (strain IL1403) (Streptococcus lactis): lmrA (Q9CHL8)
- Leishmania enriettii: MDR1 (Q06034)
- Leishmania tarentolae (Sauroleishmania tarentolae): PGPA (P21441)
- Leptosphaeria maculans (Blackleg fungus) (Phoma lingam): sirA (Q6Q876)
- Macaca fascicularis (Crab-eating macaque) (Cynomolgus monkey): ABCC1 (Q864R9)
- Macaca mulatta (Rhesus macaque): ABCG2 (Q5MB13)
- Mus musculus (Mouse): Abca3 (Q8R420), Abcb5 (B5X0E4), Abcg2 (Q7TMS5), Abcb1a (P21447), Abcb1b (P06795), Abcc1 (O35379), Abcc2 (Q8VI47), Abcc3 (B2RX12), Abcc4 (E9Q236), Abcc5 (Q9R1X5), Abcc10 (Q8R4P9), Ralbp1 (Q62172)
- Oryctolagus cuniculus (Rabbit): ABCC2 (Q28689)
- Plasmodium falciparum (isolate 3D7): PF3D7_0523000 (Q7K6A5)
- Plasmodium falciparum (isolate FC27 / Papua New Guinea): MDR1 (P13568)
- Rattus norvegicus (Rat): Abca3 (A0A0G2K1Q8), Abcg2 (Q80W57), Abcb1 (P43245), Abcc1 (Q8CG09), Abcc2 (Q63120), Abcc3 (O88563), Abcc4 (F1M3J4), Abcc5 (Q9QYM0), Ralbp1 (Q62796)
- Schizosaccharomyces pombe (strain 972 / ATCC 24843) (Fission yeast): abc4 (Q9P7V2)
- Streptomyces coeruleorubidus: drrA1 (P0DXG8), drrA2 (P0DXU5), drrA3 (P0DXU7)
- Streptomyces peucetius: drrA (P32010)
- Sus scrofa (Pig): ABCG2 (Q8MIB3)
- Xenopus laevis (African clawed frog): ralbp1-a (Q9PT60)
